An enzyme

[Reaction]
- L-2,4-diaminobutanoate + 2-oxoglutarate = L-aspartate 4-semialdehyde + L-glutamate

[Reactions in KEGG]
- L-Glutamate + L-Aspartate 4-semialdehyde <=> 2-Oxoglutarate + L-2,4-Diaminobutanoate (R06977)

[Substrates]
- L-2,4-diaminobutanoate; 2-oxoglutarate

[Products]
- L-aspartate 4-semialdehyde; L-glutamate

[Pathways]
- Glycine, serine and threonine metabolism (map00260)
- Metabolic pathways (map01100)
- Microbial metabolism in diverse environments (map01120)

Name of this enzyme: diaminobutyrate---2-oxoglutarate transaminase
EC 2.6.1.76
Class: Transferases > Transferring nitrogenous groups > Transaminases
Systematic name: L-2,4-diaminobutanoate:2-oxoglutarate 4-aminotransferase
Also called: L-2,4-diaminobutyrate:2-ketoglutarate 4-aminotransferase; 2,4-diaminobutyrate 4-aminotransferase; diaminobutyrate aminotransferase; DABA aminotransferase; DAB aminotransferase; EctB; diaminibutyric acid aminotransferase; L-2,4-diaminobutyrate:2-oxoglutarate 4-aminotransferase

[Comment]
- A pyridoxal-phosphate protein that requires potassium for activity [4]. In the proteobacterium Acinetobacter baumannii, this enzyme is cotranscribed with the neighbouring ddc gene that also encodes EC 4.1.1.86, diaminobutyrate decarboxylase. Differs from EC 2.6.1.46, diaminobutyrate---pyruvate transaminase, which has pyruvate as the amino-group acceptor. This is the first enzyme in the ectoine-biosynthesis pathway, the other enzymes involved being EC 2.3.1.178, diaminobutyrate acetyltransferase and EC 4.2.1.108, ectoine synthase [3,4].

[Orthologs]
- L-2,4-diaminobutyrate transaminase (doeD, K15785)
- diaminobutyrate-2-oxoglutarate transaminase (ectB, dat, K00836)

[History]
- EC 2.6.1.76 created 2000, modified 2006

[References]
- Ikai H and Yamamoto S. Identification and analysis of a gene encoding L-2,4-diaminobutyrate:2-ketoglutarate 4-aminotransferase involved in the 1,3-diaminopropane production pathway in Acinetobacter baumannii. J Bacteriol 179:5118-25 (1997) PMID:9260954
- Ikai H and Yamamoto S. Two genes involved in the 1,3-diaminopropane production pathway in Haemophilus influenzae. Biol Pharm Bull 21:170-3 (1998) PMID:9514614
- Peters P et al. The biosynthesis of ectoine. FEMS Microbiol Lett 71:157-162 (1990)
- Ono H et al. Characterization of biosynthetic enzymes for ectoine as a compatible solute in a moderately halophilic eubacterium, Halomonas elongata. J Bacteriol 181:91-9 (1999) PMID:9864317
- Kuhlmann AU and Bremer E. Osmotically regulated synthesis of the compatible solute ectoine in Bacillus pasteurii and related Bacillus spp. Appl Environ Microbiol 68:772-83 (2002) PMID:11823218
- Louis P and Galinski EA. Characterization of genes for the biosynthesis of the compatible solute ectoine from Marinococcus halophilus and osmoregulated expression in Escherichia coli. Microbiology 143 ( Pt 4):1141-9 (1997) PMID:9141677
